Reaction: NADH + phytenal + H(+) = phytol + NAD(+)
Mass and charge balanced.
Compounds:
- NADH (MNXM10; chebi:57945), C21H27N7O14P2, charge -2, SMILES NC(=O)C1=CN([C@@H]2O[C@H](COP(=O)([O-])OP(=O)([O-])OC[C@H]3O[C@@H](N4C=NC5=C4N=CN=C5N)[C@H](O)[C@@H]3O)[C@@H](O)[C@H]2O)C=CC1
- phytenal (MNXM14442; metacycM:CPD-14926), C20H38O, charge 0, SMILES C/C(=C\C=O)CCC[C@H](C)CCC[C@H](C)CCCC(C)C
- H(+) (MNXM1; mnx:PROTON), H, charge 1, SMILES [H+]
- phytol (MNXM2712; chebi:17327), C20H40O, charge 0, SMILES C/C(=C\CO)CCC[C@H](C)CCC[C@H](C)CCCC(C)C
- NAD(+) (MNXM8; chebi:57540), C21H26N7O14P2, charge -1, SMILES NC(=O)C1=CC=C[N+]([C@@H]2O[C@H](COP(=O)([O-])OP(=O)([O-])OC[C@H]3O[C@@H](N4C=NC5=C4N=CN=C5N)[C@H](O)[C@@H]3O)[C@@H](O)[C@H]2O)=C1

The same reaction in each source database:
- MetaCyc: phytol + NAD+ => phytenal + NADH + H+
- ModelSEED: NAD + Phytol = NADH + H+ + 2E-phytenal

Names: phytol dehydrogenase; alcohol dehydrogenase
EC numbers: 1.1.1.1 (alcohol dehydrogenase)
Source identifiers: MetaCyc RXN66-478, ModelSEED rxn48080
MetaNetX MNXR123748
